Pathway figure: Schematics of the L-theanine metabolism pathway
Paper: L-Theanine Content and Related Gene Expression: Novel Insights into Theanine Biosynthesis and Hydrolysis among Different Tea Plant (Camellia sinensis L.) Tissues and Cultivars. Zhi-Wei Liu, et al. Front Plant Sci. 2017;8:498. PMC5383724, F4

Caption: Schematics of the L-theanine metabolism pathway. Enzymes that are not identified in tea plants are marked in red. The unigenes number of theanine metabolic enzymes are marked in blue.
